3-methyladenine (part 1 of 4)
Homo sapiens, Comparative Toxicogenomics Database, MeSH C025946

3-methyladenine results in decreased expression of protein:
- HK2, LDHA, MTOR, SLC2A1 (PMID 36336208)
- ATG5, KEAP1 (PMID 29781141)
- BECN1 (PMID 36193553)
- BNIP3 (PMID 26853465)
- ULK1 (PMID 37329965)

3-methyladenine results in increased phosphorylation of protein:
- MTOR, RPS6KB1, ULK1 (PMID 35149085)
- MAPK1, MAPK3 (PMID 34580807)

3-methyladenine results in increased expression of protein:
- ATG5 (PMID 32587277)
- MTOR (PMID 29518472)
- SQSTM1 (PMID 20574048)

3-methyladenine results in increased cleavage of protein:
- BID (PMID 26853465)
- CASP3 (PMID 25266202)
- PARP1 (PMID 21616090)

3-methyladenine results in increased activity of protein:
- CASP4, CASP7 (PMID 20371669)
- CASP3 (PMID 18818525)

3-methyladenine results in increased expression of protein modified form:
- MAPK1, MAPK3 (PMID 28483490)
- MAP1LC3B (PMID 34580807)

3-methyladenine results in decreased phosphorylation of protein:
- AKT1 (PMID 16882451)
- EIF4EBP1 (PMID 35149085)

3-methyladenine affects the metabolism of protein:
- MAP1LC3A (PMID 21742779)
- MAP1LC3B (PMID 23680031)

3-methyladenine affects the localization of protein:
- APOD (PMID 28182653)

3-methyladenine results in increased lipidation of protein:
- MAP1LC3B (PMID 34281243)

3-methyladenine affects the susceptibility to protein:
- MAP3K5 (PMID 20929985)

Interactions in context:
- 3-methyladenine inhibits the reaction [Arsenic Trioxide results in increased expression of ACTA2 protein] (PMID 30677399)
- 3-methyladenine inhibits the reaction [sodium arsenite results in increased expression of ACTA2 protein] (PMID 38477077)
- 3-methyladenine inhibits the reaction [Hydrogen Peroxide results in decreased phosphorylation of AKT1 protein] (PMID 32043704)
- 3-methyladenine inhibits the reaction [sodium arsenite results in increased phosphorylation of AKT1 protein] (PMID 38734222)
- 3-methyladenine inhibits the reaction [Diosgenin inhibits the reaction [alpha-Chlorohydrin results in increased expression of APAF1 protein]] (PMID 35149085)
- [Hydrogen Peroxide co-treated with 3-methyladenine] results in increased expression of APP protein (PMID 23726866)
- 3-methyladenine inhibits the reaction [Alpha-Amanitin results in increased expression of ATG5 protein] (PMID 37329965)
- 3-methyladenine inhibits the reaction [hydroxyethyl methacrylate results in increased expression of ATG5 protein] (PMID 28184909)
- 3-methyladenine inhibits the reaction [Particulate Matter results in increased expression of ATG5 protein] (PMID 29781141)
- ATG5 protein affects the reaction [3-methyladenine results in increased activity of CASP3 protein] (PMID 18818525)
- 3-methyladenine inhibits the reaction [1-nitropyrene results in increased expression of ATG7 mRNA] (PMID 29078374)
- 3-methyladenine inhibits the reaction [Alpha-Amanitin results in increased expression of ATG7 protein] (PMID 37329965)
- 3-methyladenine inhibits the reaction [beta-lapachone results in increased expression of ATG7 protein] (PMID 38218311)
- 3-methyladenine inhibits the reaction [rottlerin results in increased expression of ATG7 protein] (PMID 22902833)
- [Taurine co-treated with 3-methyladenine] inhibits the reaction [1-nitropyrene results in increased expression of ATG7 mRNA] (PMID 29078374)
- [3-methyladenine co-treated with Taurine] inhibits the reaction [1-nitropyrene results in decreased expression of ATP5PD mRNA] (PMID 29078374)
- 3-methyladenine inhibits the reaction [Hydrogen Peroxide results in increased expression of BAX protein] (PMID 32043704)
- 3-methyladenine inhibits the reaction [Nicotine results in increased expression of BAX protein] (PMID 33010382)
- [3-methyladenine co-treated with Amiodarone] results in decreased expression of BCL2 protein (PMID 23912912)
- 3-methyladenine inhibits the reaction [alisol A 24-acetate results in decreased expression of BCL2 protein] (PMID 28408883)
- 3-methyladenine inhibits the reaction [alisol B 23-acetate results in decreased expression of BCL2 protein] (PMID 28408883)
- 3-methyladenine inhibits the reaction [Arsenic Trioxide results in decreased expression of BCL2] (PMID 25110043)
- 3-methyladenine inhibits the reaction [Artesunate results in decreased expression of BCL2 protein] (PMID 33002460)
- 3-methyladenine inhibits the reaction [beta-ionone results in decreased expression of BCL2 protein] (PMID 36843289)
- 3-methyladenine inhibits the reaction [Nicotine results in decreased expression of BCL2 protein] (PMID 33010382)
- 3-methyladenine promotes the reaction [Silybin results in decreased expression of BCL2 protein] (PMID 34053323)
- 3-methyladenine inhibits the reaction [Fluorouracil results in increased expression of BCL2L1 protein] (PMID 19116755)
- 3-methyladenine inhibits the reaction [2,4,4'-trichlorobiphenyl results in increased expression of BECN1 protein] (PMID 29518472)
- 3-methyladenine inhibits the reaction [2,5,2',5'-tetrachlorobiphenyl results in increased expression of BECN1 protein] (PMID 29518472)
- 3-methyladenine inhibits the reaction [4-amino-2-trifluoromethyl-phenyl retinate results in increased expression of BECN1 protein] (PMID 28130038)
- 3-methyladenine inhibits the reaction [Alpha-Amanitin results in increased expression of BECN1 protein] (PMID 37329965)
- 3-methyladenine inhibits the reaction [Arsenic Trioxide results in increased expression of BECN1] (PMID 25110043)
- 3-methyladenine inhibits the reaction [BECN1 protein results in decreased susceptibility to Staurosporine] (PMID 16497721)
- 3-methyladenine inhibits the reaction [Caffeine results in increased expression of BECN1 protein] (PMID 30555576)
- 3-methyladenine inhibits the reaction [di-n-propyldithiocarbamate results in increased expression of BECN1 protein] (PMID 32687844)
- 3-methyladenine inhibits the reaction [E platinum results in increased expression of BECN1 protein] (PMID 22322152)
- 3-methyladenine inhibits the reaction [ginsenoside Rg3 inhibits the reaction [Cisplatin results in decreased expression of BECN1 protein]] (PMID 34423507)
- 3-methyladenine inhibits the reaction [gossypetin promotes the reaction [malondialdehyde-low density lipoprotein, human promotes the reaction [BECN1 protein binds to PIK3C3 protein]]] (PMID 25622137)
- 3-methyladenine inhibits the reaction [Hydrogen Peroxide promotes the reaction [BECN1 protein binds to PIK3C3 protein]] (PMID 20525898)
- 3-methyladenine inhibits the reaction [Hydrogen Peroxide results in increased expression of BECN1 mRNA] (PMID 32043704)
- 3-methyladenine inhibits the reaction [Hydrogen Peroxide results in increased expression of BECN1 protein] (PMID 32043704)
- 3-methyladenine inhibits the reaction [hydroxyethyl methacrylate results in increased expression of BECN1 protein] (PMID 28184909)
- 3-methyladenine inhibits the reaction [LGALS1 protein results in increased expression of BECN1 protein] (PMID 30365942)
- 3-methyladenine inhibits the reaction [malondialdehyde-low density lipoprotein, human promotes the reaction [BECN1 protein binds to PIK3C3 protein]] (PMID 25622137)
- 3-methyladenine inhibits the reaction [polyphyllin I results in increased expression of BECN1 protein] (PMID 31421117)
- 3-methyladenine inhibits the reaction [Potassium Iodide results in increased expression of BECN1 mRNA] (PMID 29923297)
- 3-methyladenine inhibits the reaction [Potassium Iodide results in increased expression of BECN1 protein] (PMID 29923297)
- 3-methyladenine inhibits the reaction [rottlerin results in increased expression of BECN1 protein] (PMID 22902833)
- 3-methyladenine inhibits the reaction [Silicon Dioxide promotes the reaction [PIK3C3 protein binds to BECN1 protein]] (PMID 32061152)
- 3-methyladenine inhibits the reaction [tris(1,3-dichloro-2-propyl)phosphate results in increased expression of BECN1 protein] (PMID 28025121)
- BECN1 protein affects the susceptibility to 3-methyladenine (PMID 22322152)
- Ropivacaine inhibits the reaction [3-methyladenine results in decreased expression of BECN1 protein] (PMID 36193553)
- 3-methyladenine inhibits the reaction [sepantronium results in decreased expression of BIRC5 protein] (PMID 31837377)
- 3-methyladenine inhibits the reaction [[Arsenic Trioxide co-treated with lipopolysaccharide, Escherichia coli O111 B4] results in increased cleavage of CASP1 protein] (PMID 30237538)
- 3-methyladenine inhibits the reaction [Patulin results in increased expression of CASP1 protein] (PMID 33217525)
- 3-methyladenine promotes the reaction [[Acrolein co-treated with Lipopolysaccharides] results in increased cleavage of CASP1 protein] (PMID 30205151)
- 3-methyladenine promotes the reaction [Acrolein results in increased expression of CASP1 protein] (PMID 34238121)
- [3-methyladenine co-treated with cobaltous chloride co-treated with TP53 gene mutant form] results in increased activity of CASP3 protein (PMID 23380477)
- [3-methyladenine co-treated with fosbretabulin] results in increased cleavage of CASP3 protein (PMID 24321340)
- [3-methyladenine co-treated with Miconazole] results in increased cleavage of CASP3 protein (PMID 32981224)
- [3-methyladenine co-treated with vandetanib] results in increased activity of CASP3 protein (PMID 23799852)
- 3-methyladenine inhibits the reaction [Acrolein results in increased cleavage of CASP3 protein] (PMID 29902662)
- 3-methyladenine inhibits the reaction [Artesunate results in increased cleavage of CASP3 protein] (PMID 33002460)
- 3-methyladenine inhibits the reaction [Biological Products results in increased cleavage of CASP3 protein] (PMID 28219700)
- 3-methyladenine inhibits the reaction [Doxorubicin results in increased expression of CASP3 protein modified form] (PMID 31226464)
- 3-methyladenine inhibits the reaction [Fingolimod Hydrochloride results in increased cleavage of CASP3 protein] (PMID 25939952)
- 3-methyladenine inhibits the reaction [Hydrogen Peroxide results in increased cleavage of CASP3 protein] (PMID 32043704)
- 3-methyladenine inhibits the reaction [perfluorooctane sulfonic acid results in increased activity of CASP3 protein] (PMID 27413105)
- 3-methyladenine inhibits the reaction [polyphyllin I results in increased expression of CASP3 protein modified form] (PMID 31421117)
- 3-methyladenine inhibits the reaction [tetrandrine results in increased cleavage of CASP3 protein] (PMID 25266202)
- 3-methyladenine promotes the reaction [ABT-737 promotes the reaction [Celecoxib results in increased cleavage of CASP3 protein]] (PMID 20104024)
- 3-methyladenine promotes the reaction [ABT-737 results in increased cleavage of CASP3 protein] (PMID 20104024)
- 3-methyladenine promotes the reaction [Amiodarone results in increased cleavage of CASP3 protein] (PMID 23912912)
- 3-methyladenine promotes the reaction [astin B results in increased cleavage of CASP3 protein] (PMID 25219577)
- 3-methyladenine promotes the reaction [Biological Products results in increased expression of and results in increased cleavage of CASP3 protein] (PMID 30465897)
- 3-methyladenine promotes the reaction [Celecoxib promotes the reaction [ABT-737 results in increased cleavage of CASP3 protein]] (PMID 20104024)
- 3-methyladenine promotes the reaction [Celecoxib results in increased cleavage of CASP3 protein] (PMID 20104024)
- 3-methyladenine promotes the reaction [dihydrocapsaicin results in increased activity of CASP3 protein] (PMID 19139269)
- 3-methyladenine promotes the reaction [embelin results in increased degradation of CASP3 protein] (PMID 28722333)
- 3-methyladenine promotes the reaction [Fluorouracil results in increased cleavage of and results in increased activity of CASP3 protein] (PMID 19116755)
- 3-methyladenine promotes the reaction [fosbretabulin results in increased cleavage of CASP3 protein] (PMID 24321340)
- 3-methyladenine promotes the reaction [MAP3K5 protein results in increased activity of CASP3 protein] (PMID 20929985)
- 3-methyladenine promotes the reaction [Paraquat results in increased activity of CASP3 protein] (PMID 17341480)
- 3-methyladenine promotes the reaction [Potassium Dichromate results in increased expression of CASP3 protein modified form] (PMID 32569804)
- 3-methyladenine promotes the reaction [SC-66 compound results in increased cleavage of CASP3 protein] (PMID 37741534)
- 3-methyladenine promotes the reaction [Silybin results in decreased expression of and results in increased cleavage of CASP3 protein] (PMID 34053323)
- 3-methyladenine promotes the reaction [tetrandrine results in increased cleavage of CASP3 protein] (PMID 26822499)
- 3-methyladenine promotes the reaction [usnic acid results in increased activity of CASP3 protein] (PMID 25078063)
- 3-methyladenine results in increased expression of and results in increased cleavage of CASP3 protein (PMID 30465897)
- benzyloxycarbonyl-isoleucyl-glutamyl-threonyl-aspartic acid fluoromethyl ketone inhibits the reaction [3-methyladenine promotes the reaction [ABT-737 promotes the reaction [Celecoxib results in increased cleavage of CASP3 protein]]] (PMID 20104024)
- benzyloxycarbonyl-isoleucyl-glutamyl-threonyl-aspartic acid fluoromethyl ketone inhibits the reaction [3-methyladenine promotes the reaction [Celecoxib promotes the reaction [ABT-737 results in increased cleavage of CASP3 protein]]] (PMID 20104024)
- benzyloxycarbonyl-valyl-alanyl-aspartic acid inhibits the reaction [3-methyladenine promotes the reaction [dihydrocapsaicin results in increased activity of CASP3 protein]] (PMID 19139269)
- benzyloxycarbonyl-valyl-alanyl-aspartic acid inhibits the reaction [dihydrocapsaicin promotes the reaction [3-methyladenine results in increased activity of CASP3 protein]] (PMID 19139269)
- benzyloxycarbonyl-valyl-alanyl-aspartyl-fluoromethane inhibits the reaction [3-methyladenine results in increased activity of CASP3 protein] (PMID 18818525)
- dihydrocapsaicin promotes the reaction [3-methyladenine results in increased activity of CASP3 protein] (PMID 19139269)
- 3-methyladenine promotes the reaction [usnic acid results in increased activity of CASP7 protein] (PMID 25078063)
- 3-methyladenine promotes the reaction [ABT-737 promotes the reaction [Celecoxib results in increased cleavage of CASP8 protein]] (PMID 20104024)
- 3-methyladenine promotes the reaction [ABT-737 results in increased cleavage of CASP8 protein] (PMID 20104024)
- 3-methyladenine promotes the reaction [Celecoxib promotes the reaction [ABT-737 results in increased cleavage of CASP8 protein]] (PMID 20104024)
- 3-methyladenine promotes the reaction [Celecoxib results in increased cleavage of CASP8 protein] (PMID 20104024)
- benzyloxycarbonyl-isoleucyl-glutamyl-threonyl-aspartic acid fluoromethyl ketone inhibits the reaction [3-methyladenine promotes the reaction [ABT-737 promotes the reaction [Celecoxib results in increased cleavage of CASP8 protein]]] (PMID 20104024)
- benzyloxycarbonyl-isoleucyl-glutamyl-threonyl-aspartic acid fluoromethyl ketone inhibits the reaction [3-methyladenine promotes the reaction [Celecoxib promotes the reaction [ABT-737 results in increased cleavage of CASP8 protein]]] (PMID 20104024)
- [3-methyladenine co-treated with Potassium Dichromate] results in increased expression of CASP9 protein modified form (PMID 32569804)
- [3-methyladenine co-treated with vandetanib] results in increased activity of CASP9 protein (PMID 23799852)
- 3-methyladenine inhibits the reaction [Acrolein results in increased cleavage of CASP9 protein] (PMID 29902662)
- 3-methyladenine inhibits the reaction [Cannabidiol results in increased activity of CASP9 protein] (PMID 34302491)
- 3-methyladenine inhibits the reaction [Diosgenin inhibits the reaction [alpha-Chlorohydrin results in increased activity of CASP9 protein]] (PMID 35149085)
- 3-methyladenine inhibits the reaction [Diosgenin inhibits the reaction [alpha-Chlorohydrin results in increased cleavage of CASP9 protein]] (PMID 35149085)
- 3-methyladenine inhibits the reaction [Doxorubicin results in increased expression of CASP9 protein modified form] (PMID 31226464)
- 3-methyladenine inhibits the reaction [hydroxyethyl methacrylate results in increased expression of CASP9 mRNA] (PMID 28184909)
- 3-methyladenine promotes the reaction [ABT-737 promotes the reaction [Celecoxib results in increased cleavage of CASP9 protein]] (PMID 20104024)
- 3-methyladenine promotes the reaction [ABT-737 results in increased cleavage of CASP9 protein] (PMID 20104024)
- 3-methyladenine promotes the reaction [BO-1012 results in increased cleavage of CASP9 protein] (PMID 24823293)
- 3-methyladenine promotes the reaction [Celecoxib promotes the reaction [ABT-737 results in increased cleavage of CASP9 protein]] (PMID 20104024)
- 3-methyladenine promotes the reaction [Celecoxib results in increased cleavage of CASP9 protein] (PMID 20104024)
- 3-methyladenine promotes the reaction [embelin results in increased degradation of CASP9 protein] (PMID 28722333)
- benzyloxycarbonyl-isoleucyl-glutamyl-threonyl-aspartic acid fluoromethyl ketone inhibits the reaction [3-methyladenine promotes the reaction [ABT-737 promotes the reaction [Celecoxib results in increased cleavage of CASP9 protein]]] (PMID 20104024)
- benzyloxycarbonyl-isoleucyl-glutamyl-threonyl-aspartic acid fluoromethyl ketone inhibits the reaction [3-methyladenine promotes the reaction [Celecoxib promotes the reaction [ABT-737 results in increased cleavage of CASP9 protein]]] (PMID 20104024)
- 3-methyladenine inhibits the reaction [pterostilbene inhibits the reaction [Ethanol results in increased expression of CCN1 protein]] (PMID 34405320)
- 3-methyladenine inhibits the reaction [[Lactic Acid co-treated with [Cadmium Chloride results in increased abundance of Cadmium]] results in increased expression of CCND1 protein] (PMID 36336208)
- 3-methyladenine inhibits the reaction [Lactic Acid promotes the reaction [[Cadmium Chloride results in increased abundance of Cadmium] which results in increased expression of CCNE1 protein]] (PMID 36336208)
- 3-methyladenine inhibits the reaction [epigallocatechin gallate results in increased expression of CDH1 protein] (PMID 39313106)
- 3-methyladenine inhibits the reaction [epigallocatechin gallate results in decreased expression of CDH2 protein] (PMID 39313106)
- 3-methyladenine inhibits the reaction [Caffeine inhibits the reaction [2,2'-azobis(2-amidinopropane) results in increased expression of CDKN1A protein]] (PMID 30555576)
- 3-methyladenine inhibits the reaction [Doxorubicin results in increased expression of CDKN1A protein] (PMID 22927544)
- [Taurine co-treated with 3-methyladenine] inhibits the reaction [1-nitropyrene results in decreased expression of CEBPA mRNA] (PMID 29078374)
- 3-methyladenine inhibits the reaction [BO-1012 results in increased phosphorylation of CHEK1 protein] (PMID 24823293)
- 3-methyladenine inhibits the reaction [sodium arsenite results in increased expression of COL1A1 protein] (PMID 38477077)
- 3-methyladenine inhibits the reaction [Curcumin results in decreased expression of COX2 protein] (PMID 37634662)
- 3-methyladenine inhibits the reaction [HMGA2 protein results in decreased expression of COX4 protein] (PMID 34481905)
- 3-methyladenine inhibits the reaction [Acrolein results in increased expression of CTSB protein] (PMID 29902662)
- 3-methyladenine inhibits the reaction [[Arsenic Trioxide co-treated with lipopolysaccharide, Escherichia coli O111 B4] results in increased expression of CTSB protein] (PMID 30237538)
- 3-methyladenine inhibits the reaction [[cobaltous chloride co-treated with TP53 gene mutant form] results in increased activity of CTSB protein] (PMID 23380477)
- 3-methyladenine inhibits the reaction [Patulin results in increased secretion of CTSB protein] (PMID 33217525)
- 3-methyladenine inhibits the reaction [Cadmium Chloride results in increased cleavage of CTSL protein] (PMID 25639782)
- 3-methyladenine inhibits the reaction [Particulate Matter results in increased expression of CXCL8 mRNA] (PMID 28867211)
- 3-methyladenine inhibits the reaction [Particulate Matter results in increased expression of CXCL8 protein] (PMID 28867211)
- 3-methyladenine promotes the reaction [MAP3K5 protein affects the localization of CYCS protein] (PMID 20929985)
- 3-methyladenine promotes the reaction [Lipopolysaccharides results in increased expression of DDIT3 protein] (PMID 28245985)
- [3-methyladenine co-treated with Potassium Dichromate] results in increased expression of EIF2AK3 protein modified form (PMID 32569804)
- 3-methyladenine inhibits the reaction [Diosgenin promotes the reaction [alpha-Chlorohydrin results in decreased phosphorylation of EIF4EBP1 protein]] (PMID 35149085)
- 3-methyladenine inhibits the reaction [sepantronium results in decreased expression of and results in decreased stability of ELAVL1 mRNA] (PMID 31837377)
- 3-methyladenine inhibits the reaction [sepantronium results in decreased expression of ELAVL1 protein] (PMID 31837377)
- 3-methyladenine inhibits the reaction [di-n-propyldithiocarbamate results in decreased expression of FTH1 protein] (PMID 32687844)
- 3-methyladenine inhibits the reaction [[Polystyrenes results in increased abundance of Microplastics] which results in decreased expression of FTH1 protein] (PMID 39532264)
- 3-methyladenine inhibits the reaction [[Polystyrenes results in increased abundance of Microplastics] which results in decreased expression of FTL protein] (PMID 39532264)
- 3-methyladenine inhibits the reaction [Nanotubes, Carbon results in decreased expression of GPX4 protein] (PMID 39033796)
- 3-methyladenine inhibits the reaction [Arsenic Trioxide results in increased phosphorylation of GSK3B protein] (PMID 30362509)
- 3-methyladenine inhibits the reaction [sodium arsenite results in increased phosphorylation of GSK3B protein] (PMID 38734222)
- 3-methyladenine inhibits the reaction [Arsenic Trioxide results in decreased phosphorylation of GYS1 protein] (PMID 30362509)
- 3-methyladenine inhibits the reaction [Aflatoxin B1 results in increased expression of H2AX protein] (PMID 34396909)
- 3-methyladenine inhibits the reaction [alisol A 24-acetate results in increased expression of HAVCR1 protein] (PMID 28408883)
- 3-methyladenine inhibits the reaction [alisol B 23-acetate results in increased expression of HAVCR1 protein] (PMID 28408883)
- 3-methyladenine inhibits the reaction [CR 3294 results in decreased expression of HIF1A protein] (PMID 18927491)
- 3-methyladenine inhibits the reaction [[Cadmium Chloride results in increased abundance of Cadmium] which results in increased expression of HK2 protein] (PMID 34481905, 36336208)
- 3-methyladenine inhibits the reaction [Potassium Dichromate results in increased expression of HK2 protein] (PMID 32569804)
- 3-methyladenine promotes the reaction [Silybin results in decreased expression of HK2 protein] (PMID 34053323)
- 4,6-dimorpholino-N-(4-nitrophenyl)-1,3,5-triazin-2-amine inhibits the reaction [3-methyladenine results in decreased expression of HK2 protein] (PMID 36336208)
- 3-methyladenine inhibits the reaction [HMGA2 protein results in decreased expression of ND1 protein] (PMID 34481905)
- 3-methyladenine promotes the reaction [Lipopolysaccharides results in increased expression of HSPA5 protein] (PMID 28245985)
- 3-methyladenine promotes the reaction [Potassium Dichromate results in increased expression of HSPA5 protein] (PMID 32569804)
- 3-methyladenine inhibits the reaction [Resveratrol inhibits the reaction [TNF protein results in increased expression of ICAM1 protein]] (PMID 24145604)
- 3-methyladenine inhibits the reaction [Patulin results in increased expression of IL18 protein] (PMID 33217525)
- 3-methyladenine promotes the reaction [[Acrolein co-treated with Lipopolysaccharides] results in increased expression of IL18 protein] (PMID 30205151)
- 3-methyladenine inhibits the reaction [[Arsenic Trioxide co-treated with lipopolysaccharide, Escherichia coli O111 B4] results in increased expression of IL1B protein] (PMID 30237538)
- 3-methyladenine inhibits the reaction [Patulin results in increased expression of IL1B protein] (PMID 33217525)
- 3-methyladenine promotes the reaction [[Acrolein co-treated with Lipopolysaccharides] results in increased expression of IL1B protein] (PMID 30205151)
- 3-methyladenine promotes the reaction [Acrolein results in increased expression of IL1B protein] (PMID 34238121)
- 3-methyladenine inhibits the reaction [Particulate Matter results in increased expression of IL6 mRNA] (PMID 28867211)
- 3-methyladenine inhibits the reaction [Particulate Matter results in increased expression of IL6 protein] (PMID 28867211)
- 3-methyladenine inhibits the reaction [Particulate Matter results in increased secretion of IL6 protein] (PMID 29781141)
- 3-methyladenine inhibits the reaction [Arsenic Trioxide results in increased phosphorylation of IRS1 protein] (PMID 30362509)
- 3-methyladenine inhibits the reaction [4-amino-2-trifluoromethyl-phenyl retinate results in increased expression of ITGAM protein] (PMID 28130038)
- 3-methyladenine inhibits the reaction [Tretinoin affects the localization of ITGAM protein] (PMID 29743969)
- 3-methyladenine inhibits the reaction [Tretinoin results in increased localization of and results in increased expression of ITGAM protein] (PMID 20574048)
- [benzyloxycarbonyl-valyl-alanyl-aspartic acid analog co-treated with 3-methyladenine] inhibits the reaction [Tretinoin affects the localization of ITGAM protein] (PMID 29743969)
- 3-methyladenine inhibits the reaction [Doxorubicin results in decreased expression of LAMP1 protein] (PMID 31226464)
